Text mining of the figure suggests these Homo sapiens genes: SAMD9L, RRH, AR

Caption: Figure 3. . Structures of Porcn inhibitors and their EC50 values of Wnt pathway responses. .
Paper: Small-molecule inhibitors of Wnt signaling pathway: towards novel anticancer therapeutics. Shilong Zheng, et al. Future Med Chem. 2015 Dec;7(18):2485-2505. PMC5810846, F3
Pathway figure: Small-molecule inhibitors of Wnt signaling pathway: towards novel anticancer therapeutics
